Possible Homo sapiens genes, matched automatically to the figure's text: PPARG, FOS, COL18A1, MYC, ENPP2, CSF2, CD44, SNCG, IKBKB, INHBA, SKP2, CCK, ATM, TAL1, MDM4, SPI1, NTN4, MMP2, ATF3, KIDINS220

Caption: Cancer-promoting GSNs in A) D-SWCNT, B) D-MWCNT and C) ASB neoplastic-like transformed SAECs. DISP cell gene expression served as a comparative control. DEGs were first filtered for cancer-related activity. Next, genes that promoted cancer (over-expressed/promoted cancer and under-expressed/inhibited cancer) were included in the pathway. Genes were mapped with known direct and indirect signalling associations using IPA. Yellow and blue indicate over- and under-expressed genes, respectively, while intensity indicates magnitude of fold change.
Paper: Neoplastic-like transformation effect of single-walled and multi-walled carbon nanotubes compared to asbestos on human lung small airway epithelial cells. Liying Wang, et al. Nanotoxicology. ;8(5):485-507. PMC4599578, F6
Pathway figure: Cancer-promoting GSNs in A) D-SWCNT, B) D-MWCNT and C) ASB neoplastic-like transformed SAECs
